Rmrp (MGI:MGI:97937)
Organism: Mus musculus
Type: Gene Ontology causal activity model

Annotated activities:
- Rmrp acts causally upstream of or within in utero embryonic development [mutant phenotype: PMID 22039455]
- Rmrp has no recorded molecular function [no data found: GO_REF:0000015]
Other statements:
- Rmrp has no recorded location [no data found: GO_REF:0000015]